Pathway figure: TNFR and TLRs induced TNF signaling pathway
Paper: Regulatory interplay between deubiquitinating enzymes and cytokines. Bean Woo, et al. Cytokine Growth Factor Rev. 2019 Aug;48:40-51. PMC7108389, F4
Automatic matches of the figure's words to Homo sapiens gene names (unchecked): USP4, MYD88, RIPK1, FADD, TRAF2, TRADD, USP48, OTULIN, TRAF6, TAB1, TAB2, TAB3

Caption: TNFR and TLRs induced TNF signaling pathway. TNF-α and PAMPs stimulate their respective receptors, TNFR and TLRs, and activate NF-κB. DUBs that influence these pathways are marked in the figure to indicate how and where they affect.
